PRKCZ
Organism: Homo sapiens

Complexes listed under this subunit:
NHERF1-PRKCZ complex: NHERF1, PRKCZ [CORUM; PMID 24196963]
DDR1-PRKCZ-WWC1 complex: PRKCZ, DDR1, WWC1 [CORUM; PMID 18190796]
PRKCZ-SQSTM-TRAF6 complex: PRKCZ, SQSTM1, TRAF6 [CORUM; PMID 15870274]
mPar6c-Mlgl-aPKCz complex: PRKCZ, LLGL1, LLGL2, PARD6A [Compleat; PMID 12629547]
Limd1-p62-Traf6-Prkcz complex: PRKCZ, SQSTM1, LIMD1, TRAF6 [Compleat; PMID 17092936]